RHEA:54476: 1-octadecanoyl-2-dodecanoyl-sn-glycero-3-phosphocholine + H2O = 1-octadecanoyl-sn-glycero-3-phosphocholine + dodecanoate + H(+)

Participants:
- 1-octadecanoyl-2-dodecanoyl-sn-glycero-3-phosphocholine: CHEBI:138215; formula C38H76NO8P, charge 0; SMILES CCCCCCCCCCCCCCCCCC(=O)OC[C@H](COP(=O)([O-])OCC[N+](C)(C)C)OC(=O)CCCCCCCCCCC
- H2O [water]: CHEBI:15377; formula H2O, charge 0; SMILES O
- 1-octadecanoyl-sn-glycero-3-phosphocholine [1-stearoyl-sn-glycero-3-phosphocholine]: CHEBI:73858; formula C26H54NO7P, charge 0; SMILES CCCCCCCCCCCCCCCCCC(=O)OC[C@@H](O)COP(=O)([O-])OCC[N+](C)(C)C
- dodecanoate: CHEBI:18262; formula C12H23O2, charge -1; SMILES CCCCCCCCCCCC(=O)[O-]
- H(+) [hydron]: CHEBI:15378; formula H, charge 1; SMILES [H+]
Reaction SMILES (left to right): CCCCCCCCCCCCCCCCCC(=O)OC[C@H](COP(=O)([O-])OCC[N+](C)(C)C)OC(=O)CCCCCCCCCCC.[H]O[H]>>CCCCCCCCCCCCCCCCCC(=O)OC[C@@H](O)COP(=O)([O-])OCC[N+](C)(C)C.CCCCCCCCCCCC(=O)[O-].[H+]
Status: approved, chemically balanced.

Literature: PMID:21926997
